Text mining of the figure suggests these Homo sapiens genes: PRR5, PRR7, ELF4

Caption: Transcriptome dynamics of natural floral transition in longan. (a) Pairwise comparisons of differentially expressed genes (DEGs) between the leaf bud and flower bud in five varieties ‘Dongbao NO. 9’ (‘DB’), ‘Siji’ (‘SJ’), ‘Shixia’ (‘SX’), ‘Biaogui’ (‘BG’) and ‘Vienna Erzhao’ (‘VE’). (b) Venn diagram showing the number of shared and unique DEGs between the leaf bud and flower bud across the five varieties. (c) GO enrichment analysis of 2642 uniquely up‐regulated DEGs (|log2FC| > 2, FDR < 0.05) in all five longan varieties. Nodes represent significantly enriched GO terms clustered based on functional similarity. (d) Integrated gene regulatory network (GRN) of key genes consistently up‐regulated or down‐regulated in flower buds across five varieties, involved in floral pathways, hormone signalling, meristem identity and heat shock response. Heatmaps display log2FC values for floral pathway genes except DlFT1, which is shown as transcripts per kilobase million (TPM) across different varieties and tissues. Arrows indicate positive regulation, while bars represent negative regulation. BL: Brassinolide; CR: Campesterol; CKs: Cytokinins. (e) Specific gene co‐expression network of floral transition for ‘Sijimi’ according to WGCNA analysis. The top 0.15% co‐expression relationships of the ‘Sijimi’ flower bud strongly correlated MEpink were used to construct this network in cytoscape (weight > 0.26, 47 genes)
Paper: Improved Longan Genome Assembly Reveals Insights Into Flowering Mechanisms. Guochun Zhao, et al. Plant Biotechnol J. 2026 Mar;24(3). PMC12946498, F3
Pathway figure: Transcriptome dynamics of natural floral transition in longan
